Regulon: XAC0737 regulon
Species: Xanthomonas axonopodis pv. citri str. 306
Database: RegPrecise 3
Biological process: Metabolite transport
Regulator family: GntR/MocR
Regulator locus tag: XAC0737
Regulog: XAC0737 - Xanthomonadales
Regulator type: Transcription factor
Size: 2 genes in 1 operons
Method: comparative genomics reconstruction; positions are relative to the first gene's start codon

Regulated operons:
Operon phzF-PF00892
  Site: ATCTGTACTGG-(20)-ATCTGTACTGG at -114 (score 10.3)
  phzF (XAC0738): Phenazine biosynthesis protein PhzF like
  PF00892 (XAC0739): Permeases of the drug/metabolite transporter (DMT) superfamily
